Caption: This signal transduction model is general. There will be replacement or alternate proteins for some of the proteins in our model in some tissues or organisms. As embryogenesis proceeds there will be more feedback loops amplifying the contraction and expansion signals and additional inhibitory or excitatory interactions down the signal transduction pathways. In some cellular differentiations, highly specialized versions of these signal transduction pathways will exist such as where cells only one cell state splitter reaction can actually take place. Nuclear State Splitter Participants: wnt- Name is derived from “Wingless” and formerly considered “The Morphogen”, wnt acts primarily as an autocrine protein which binds one or more transmembrane protein and affects their conformation and phosphorylation and thereby affects signal transduction pathways, often amplifying other signals. FzR-Frizzled transmembrane protein. Cdc42 –a cell cycle protein that takes part in signal transduction pathways and can signal the cell to enter mitosis. It is a member of the small Rho-kinase family that is known to affect microfilament contraction and also can stimulate pathways promoting cell division. A round of determination is often followed by cell proliferation as part of differentiation and this could be via Rho-kinase. PKC – Protein Kinase C is a protein normally found in the cytosol of the cell in an inactive form but when phosphorylated by other signaling molecules, in particular calcium ions and diaglycerols, translocates to the cell membrane where it interacts with other kinases, especially RACK (receptor for activated C Kinase). PKC continues to signal long after the calcium flux has faded and the diaglycerol signal has ended and so can be considered a signal amplifier. CaN- Calcineurin which is known to dephosphorylate the transcription factor NFAT. This causes a conformation change which exposes the NFAT nuclear import signal allowing it move to the nucleus and bind to specific DNA sequences and change gene expression. β-catenin -Caderin associated protein beta one, a dual function protein that is active in cell to cell adhesion as well as gene expression. JNK-c-Jun terminal kinase first found because they bind and phosphorylate c-jun forming a transcriptional activator domain on DNA. JNK is a form of mitogen activated protein. PLC-An enzyme which cleaves PIP2 to form two products, inositol 1,4,5-triphosphate (IP3) and diaglycerol both of which are second messengers that commonly affect opening and closing of membrane channels. Diaglycerol and calcium combined can trigger Protein Kinase C translocation. PIP2 -Phosphatidyinositol 4,5-biphosphate, a phospholipid that is the major constituent of membranes that is cleaved by PLC. Such cleavage can activate PKC. Dvl – Dishevelled, cytoplasmic phosphoprotein that is required for canonical and noncanonical wnt pathway signal transduction and wnt signaling. CK1- Casein Kinase 1 involved in phosphorylation of Dishevelled. Axin- A dual domain cytoplasmic protein, with one domain binding the disheveled receptor and the other binding G proteins. APC-Adenomatous polyposis coli, so called because when one version is mutated in humans it is connected to development of colon cancer. It is a negative regulator which reduces β-catenin response and is also directly connected to e-cadherin. GSK3- glycogen synthase kinase 3, phosphorylates β-catenin (thereby signaling for it to be degraded) in response to signaling from Axin. DAAM1-Disheveled-associated activator of morphogenesis 1, a protein associated with microfilament polymerization, possibly by acting as a scaffold protein. It is activated by Rho. Rho – A member of the Ras homolog gene family, Rho is a kinase that is activated during microfilament contraction by directly stimulating microfilament polymerization undertaken by the formins. Formins recruit free actin monomers which are then used to elongate microfilaments. (They also capture and stabilize free ends of microtubules required for ruffling in forward movements of cells.) ROCK – Rho associated protein kinase, this protein works downstream to Rho and can either trigger stabilization or destabilization of microfilaments. It can also trigger contraction by activating specific myosins. Rac - a serine/threonine-protein kinase that interacts with multiple other kinases. MAPK – Mitogen activated protein type K. MAPs were originally called microtubule associated proteins because when they phosphorylate another set of proteins, MAP, that bind to microtubules. MAP- microtubule associated protein, bind to microtubules and can either stabilize or destabilize microtubules depending on phosphorylation signals from other proteins. When signalled by wnt signal transduction they generally stabilize and elongate microtubules
Paper: The organelle of differentiation in embryos: the cell state splitter. Natalie K. Gordon, et al. Theor Biol Med Model. 2016;13:11. PMC4785624, Fig. 7
Pathway figure: This signal transduction model is general
